MNXR166995: reaction in the MetaNetX namespace

Reaction: phosphoethanolamine (MNXM187) + (2E)-13-methyltetradecenal (MNXM97273) = 15-methylhexadecasphing-4-enine 1-phosphate (MNXM97055)
Mass and charge balanced.
Compounds:
- phosphoethanolamine (MNXM187; chebi:58190), C2H7NO4P, charge -1, SMILES [NH3+]CCOP(=O)([O-])[O-]
- (2E)-13-methyltetradecenal (MNXM97273; chebi:70995), C15H28O, charge 0, SMILES CC(C)CCCCCCCCC/C=C/C=O
- 15-methylhexadecasphing-4-enine 1-phosphate (MNXM97055; chebi:70991), C17H35NO5P, charge -1, SMILES CC(C)CCCCCCCCC/C=C/[C@@H](O)[C@@H]([NH3+])COP(=O)([O-])[O-]

The same reaction in each source database:
- Rhea 34719: 15-methylhexadecasphing-4-enine 1-phosphate = (2E)-13-methyltetradecenal + phosphoethanolamine
